ZK 168281
organism not stated, Comparative Toxicogenomics Database, MeSH C417690

Interactions in context:
- ZK 168281 binds to and results in decreased activity of VDR protein (PMID 15905360)
